TELO2 (TEL2, telomere maintenance 2, homolog (S. cerevisiae))
Signalling relations curated in SPIKE. Organism: Homo sapiens.

- Member of: TTT (complex)
- Downstream: TELO2 activates (+) MTOR by physical interaction [Takai 2007, PMID 18160036]
- Downstream: TELO2 activates (+) ATM by physical interaction [Takai 2007, PMID 18160036]
- Downstream: TELO2 activates (+) mTORC1 by physical interaction, acting on MTOR [Kaizuka 2010, PMID 20427287]
- Downstream: TELO2 activates (+) mTORC2 by physical interaction, acting on MTOR [Kaizuka 2010, PMID 20427287]
- Interacts with: MTOR (IP) [PMID 18160036]; TTI1 (IP) [PMID 20427287, 20801936]; KAT5 (Y2H) [PMID 16169070]; SMG1 (IP) [PMID 18160036]; PSMD6 (IP) [PMID 17353931]; ATR (IP) [PMID 18160036]; TRRAP (IP) [PMID 18160036]; PRKDC (IP) [PMID 18160036]; MAGED1 (IP) [PMID 17353931]; TSC22D1 (IP) [PMID 17353931]